Pathway figure: Lipid Mediators as Agonists for the Resolution of Acute Lung Inflammation and Injury
Paper: Lipid Mediators as Agonists for the Resolution of Acute Lung Inflammation and Injury. Caroline Bonnans, et al. Am J Respir Cell Mol Biol. 2007 Feb;36(2):201-205. PMC2176108, F2

Caption: Polyisoprenyl phosphate remodeling in PMN: a rapid signaling pathway engaged during LX–ALX interactions. LXA4 and 15-epi-LXA4 are produced during inflammation as “stop signals” for agonist-triggered PMN responses. Interactions with ALX block agonist-induced PSDP turnover to PSMP. PSDP inhibits PLD and PI3K to reduce prophlogistic cellular responses.
